Pathway figure: Prototypical signaling pathway of A1-ARs
Paper: Cardiac and Vascular α1-Adrenoceptors in Congestive Heart Failure: A Systematic Review. Gizem Kaykı-Mutlu, et al. Cells. 2020 Nov;9(11):2412. PMC7694190, F2

Caption: The prototypical signaling pathway of α1-ARs. CA: catecholamines, DAG: diacylglycerol, IP3: inositol triphosphate, PKC: protein kinase C, PLC: phospholipase C.
